Pathway: L-histidine biosynthesis
Organism: Proteus mirabilis (strain HI4320)

Class: Amino-acid biosynthesis

Sub-pathway: L-histidine from 5-phospho-alpha-D-ribose 1-diphosphate
Step 1 of 9: ATP phosphoribosyltransferase, gene hisG (PMI0665), UniProt B4ET04, EC 2.4.2.17
  1-(5-phospho-beta-D-ribosyl)-ATP + diphosphate = 5-phospho-alpha-D-ribose 1-diphosphate + ATP [RHEA:18473]
  Cofactors: Mg(2+)
  Regulation: Feedback inhibited by histidine.
  Location: Cytoplasm
  Evidence for the pathway: by sequence model
Step 4 of 9: 1-(5-phosphoribosyl)-5-[(5-phosphoribosylamino)methylideneamino] imidazole-4-carboxamide isomerase, gene hisA (PMI0660), UniProt B4ESZ9, EC 5.3.1.16
  1-(5-phospho-beta-D-ribosyl)-5-[(5-phospho-beta-D-ribosylamino)methylideneamino]imidazole-4-carboxamide = 5-[(5-phospho-1-deoxy-D-ribulos-1-ylimino)methylamino]-1-(5-phospho-beta-D-ribosyl)imidazole-4-carboxamide [RHEA:15469]
  Location: Cytoplasm
  Evidence for the pathway: by sequence model
Step 5 of 9: Imidazole glycerol phosphate synthase subunit HisF, gene hisF (PMI0659), UniProt B4ESZ8, EC 4.3.2.10
  5-[(5-phospho-1-deoxy-D-ribulos-1-ylimino)methylamino]-1-(5-phospho-beta-D-ribosyl)imidazole-4-carboxamide + L-glutamine = D-erythro-1-(imidazol-4-yl)glycerol 3-phosphate + 5-amino-1-(5-phospho-beta-D-ribosyl)imidazole-4-carboxamide + L-glutamate + H(+) [RHEA:24793]
  Location: Cytoplasm
  Evidence for the pathway: by sequence model
